The Putative Nucleoside Efflux Transporter (NET) Family (TC 9.A.72)
============================================================

Transporter Classification Database family. Class 9: Incompletely Characterized Transport Systems; subclass 9.A: Recognized transporters of unknown biochemical mechanism.

The Putative Nucleoside Efflux Transporter (NET) Family The Salmonella enterica tsx gene encodes a nucleoside-specific outer membrane channel. The Tsx porin is essential for the prototrophic growth of S. enterica sv. Typhi in the absence of nucleosides. RT-PCR analysis showed that the tsx gene is cotranscribed with an open reading frame unique to S. enterica, impX (STY0450), which encodes an inner membrane protein 108 amino acids in length, with two transmembrane α-helices. Transcription of both genes is induced in the presence of adenosine. A null mutation in the S. Typhi impX gene suppresses the induced auxotrophy for adenosine or thymidine, resulting from a tsx mutation and confers sensitivity to high concentrations of adenosine or thymidine. impX mutants are defective in the export of 3H-radiolabeled thymidine. The authors suggested that the S. Typhi Tsx porin and the ImpX inner membrane protein facilitate competing mechanisms of thymidine influx and efflux, respectively, to maintain the steady-state levels of internal nucleoside pools (Bucarey et al. 2006).